3-(4-aminophenyl)pyruvate (cpd38342) in ModelSEED biochemistry

formula C9H8NO3, charge -1; SMILES Nc1ccc(CC(=O)C(=O)[O-])cc1; InChIKey HWDZIRSKXFAMFU-UHFFFAOYSA-M

Synonyms: 3-(4-aminophenyl)-2-oxopropanoate; 4-aminophenyl pyruvate; p-aminophenyl pyruvate

MetaCyc CPD-21783; ChEBI 143071

Formed in:
- NAD + 4-amino-4-deoxyprephenate => NADH + CO2 + H+ + 3-(4-aminophenyl)pyruvate (rxn54656)
- 2-Oxoglutarate + p-Aminophenylalanine <=> L-Glutamate + 3-(4-aminophenyl)pyruvate (rxn54657)